MNXR134247: reaction in the MetaNetX namespace

Reaction: pyrroloquinoline quinone (MNXM601) = L-dopaquinone (MNXM729106) + L-glutamate (MNXM741173)
Not balanced or not checked.
Compounds:
- pyrroloquinoline quinone (MNXM601; chebi:58442), C14H3N2O8, charge -3, SMILES O=C([O-])C1=CC2=C(N1)C1=C(N=C(C(=O)[O-])C=C1C(=O)[O-])C(=O)C2=O
- L-dopaquinone (MNXM729106; chebi:57924), C9H9NO4, charge 0, SMILES [NH3+][C@@H](CC1=CC(=O)C(=O)C=C1)C(=O)[O-]
- L-glutamate (MNXM741173; chebi:29985), C5H8NO4, charge -1, SMILES [NH3+][C@@H](CCC(=O)[O-])C(=O)[O-]

The same reaction in each source database:
- ModelSEED rxn00750: 14 H+ + Pyrroloquinoline-quinone = L-Glutamate + Dopaquinone
